ALS2CL (Homo sapiens): relations recorded in Comparative Toxicogenomics Database
This database curates links between chemicals and genes. Its gene-to-gene pairs are inferred by rule, often only because both genes are linked to the same chemical, so the cited papers may not show a direct effect.

ALS2CL has its expression controlled by INS [PMID 28628672].
ALS2CL is affected by 17beta-estradiol [PMID 31614463]; 2,3,7,8-tetrachlorodibenzodioxine [PMID 22903824]; 2-palmitoylglycerol [PMID 37199045]; 3-isobutyl-1-methyl-7H-xanthine [PMID 28628672]; 4,4'-sulfonyldiphenol [PMID 28628672]; Delta(9)-tetrahydrocannabinol [PMID 29691375]; Lactic Acid [PMID 30851411]; Selenium [PMID 19244175]; adefovir pivoxil [PMID 25596134]; benzo[a]pyrene [PMID 27901495]; calcitriol [PMID 21592394, 26485663]; chloroacetaldehyde [PMID 25596134]; cidofovir anhydrous [PMID 25596134]; cisplatin [PMID 25596134, 27392435]; clodronic acid [PMID 25596134]; copper(II) sulfate [PMID 19549813]; cyclosporin A [PMID 25596134, 27989131]; dexamethasone [PMID 28628672]; dioxygen [PMID 25596134]; doxorubicin [PMID 29803840]; ethylparaben [PMID 37690743]; ifosfamide [PMID 25596134]; indometacin [PMID 28628672]; perfluorooctanoic acid [PMID 36326898]; sodium arsenite [PMID 34032870].
ALS2CL is affected by testosterone [PMID 21592394]; valproic acid [PMID 29154799]; zoledronic acid [PMID 24714768, 25596134].